Organism: Homo sapiens

Regulation collected from pathway and interaction resources:
- AR (Androgen receptor) regulates transcription of [this gene product] [HTRIdb; PMID 20610535]

Intercellular roles and location: intracellular, receptor

Target: NT5C1B
Identifier: Q96P26
Protein name: Cytosolic 5'-nucleotidase 1B